Reaction: H2O + Deisopropylatrazine <-> HCl + Deisopropylhydroxyatrazine (SABIO-RK)
Pathways: Atrazine degradation; Microbial metabolism in diverse environments
KEGG Reaction: R05572